HER2 signalling
Clinical Use of Molecular Biomarkers in Canine and Feline Oncology: Current and Future. Heike Aupperle-Lellbach, et al. Vet Sci. 2024 May;11(5). PMC11126050, F19

HER2 signalling. HER2 is composed of four extracellular domains (I–IV) and a cytoplasmic tyrosine kinase (TK) domain. Activation of HER2-mediated RAS/RAF/MEK/ERK and PI3K/AKT/mTOR signalling pathways occurs by heterodimerization with ligand-activated EGFR, HER3, or HER4, or by homodimerization when it is present in high concentrations. Unlike other ERBB family members, HER2 does not directly bind to any known ligands

Text mining of the figure suggests these Homo sapiens genes: ERBB2, SOD1, ERBB3, ERBB4, EGFR, TK1, TK2, KRAS, HRAS, NRAS, AKT1, AKT2, AKT3, MTOR, EPHB2, MAPK1, MAPK3
